Valine amino-acid permease (BAP3, YDR046C, UniProt P41815); also called Branched-chain amino-acid permease 3

Organism: Saccharomyces cerevisiae S288C
Location: Membrane; Multi-pass membrane protein
General function: Involved in transport
Specific function: Involved in transport of isoleucine, leucine, valine, cysteine, methionine, phenylalanine, tyrosine and tryptophan

Metabolites
L-Isoleucine; L-Cysteine; L-Tryptophan; L-Valine; L-Alanine; L-Threonine; L-Phenylalanine; L-Methionine; L-Tyrosine; L-Leucine; hydron

Gene Ontology
Component: cell part; membrane; membrane part; intrinsic to membrane; integral to membrane
Function: transporter activity; transmembrane transporter activity; active transmembrane transporter activity; amine transmembrane transporter activity; amino acid transmembrane transporter activity
Process: establishment of localization; transport; amine transport; amino acid transport; transmembrane transport

References
PMID 8200527, PMID 9169867, PMID 10467005, PMID 10654085, PMID 16847258